Calcium cycle
Homo sapiens, MitoCarta3.0 (Rath et al. 2021, PMID:33174596)

Parent terms: is a Calcium homeostasis

Members (9):
- LETM1 (leucine zipper and EF-hand containing transmembrane protein 1): (inner membrane)
- MCU (mitochondrial calcium uniporter): (inner membrane)
- MCUB (mitochondrial calcium uniporter dominant negative subunit beta): (inner membrane)
- MICU1 (mitochondrial calcium uptake 1): (inner membrane)
- MICU2 (mitochondrial calcium uptake 2): (inner membrane)
- MICU3 (mitochondrial calcium uptake 3): (inner membrane)
- SLC25A3 (solute carrier family 25 member 3): (inner membrane)
- SLC8B1 (solute carrier family 8 member B1): (inner membrane)
- SMDT1 (single-pass membrane protein with aspartate rich tail 1): (inner membrane)
